Pathway figure: Activation mechanism of the TRPM2 ion channel
Paper: Pathophysiological significance of the TRPM2 ion channel as a potential target in cancer, neurological disorders, and ischemia/reperfusion injury. Sara Sultana, et al. Pharmacol Res. 2026 Mar;225(NA). PMC13001073, F3

Caption: Activation mechanism of the TRPM2 ion channel. A. Oxidative stress induces DNA damage and activates the PARP/PARG pathway, generating ADPR that binds to the MHR1/2 and NUDT9-H domains of TRPM2. B. On binding of ADPR to the channel, trans inter-subunit interaction between NUDT9-H and MHR1/2 undergoes conformational changes, with a rotation of 27°, priming the channel for activation. Subsequently, binding of intracellular Ca2+ near S2-S3 domains and TRP helix further rotates the structure by 15°, that causes the TRP H1 helices to tilt and the S6 domain to twist, ultimately opening the channel
